iEcDH1_1363: Alternate Carbon Metabolism
Organism: Escherichia coli DH1
196 reactions and 179 genes.
The model file names no subsystems; reactions are grouped by the subsystem or pathway that their identifiers have in BiGG, VMH, KEGG or MetaCyc, so a group may be only a fragment of its pathway.

1. 3-hydroxycinnamate hydroxylase (3HCINNMH), EC 1.14.13.127
   3-hydroxycinnamic acid + H+ + NADH + O2 => 2,3-dihydroxicinnamic acid + H2O + NAD+  (cytosol)
   Genes: EcDH1_3259

2. 2,3-dihydroxycinnamate 1,2-dioxygenase (DHCINDO), EC 1.13.11.16
   2,3-dihydroxicinnamic acid + O2 => H+ + 2-hydroxy-6-ketononatrienedioate  (cytosol)
   Genes: EcDH1_3258

3. 2-hydroxy-6-ketononotrienedioate hydrolase (HKNTDH), EC 3.7.1.14
   H2O + 2-hydroxy-6-ketononatrienedioate => Fumarate + H+ + 2-Oxopent-4-enoate  (cytosol)
   Genes: EcDH1_3257

4. 2-oxopent-4-enoate hydratase (OP4ENH), EC 4.2.1.80
   H2O + 2-Oxopent-4-enoate => 4-Hydroxy-2-oxopentanoate  (cytosol)
   Genes: EcDH1_3256

5. 4-hydroxy-2-oxopentanoate aldolase (HOPNTAL), EC 4.1.3.39, 4.1.2.n4
   4-Hydroxy-2-oxopentanoate => Acetaldehyde + Pyruvate  (cytosol)
   Genes: EcDH1_3254

6. Aldehyde dehydrogenase (acetaldehyde, NADP) (ALDD2y), EC 1.2.1.4, 1.2.1.-, 1.2.1.5
   Acetaldehyde + H2O + NADP+ => Acetate + 2 H+ + NADPH  (cytosol)
   Genes: EcDH1_0120

7. Aldehyde dehydrogenase (acetaldehyde, NAD) (ALDD2x), EC 1.2.1.3, 1.2.1.5
   Acetaldehyde + H2O + NAD+ => Acetate + 2 H+ + NADH  (cytosol)
   Genes: EcDH1_2346

8. 2-dehydro-3-deoxy-6-phosphogalactonate aldolase (DDPGALA), EC 4.1.2.21, 4.1.2.55
   2-Dehydro-3-deoxy-D-galactonate 6-phosphate <=> Glyceraldehyde 3-phosphate + Pyruvate  (cytosol)
   Genes: EcDH1_0010

9. Tagatose-bisphosphate aldolase (TGBPA), EC 4.1.2.40
   D-Tagatose 1,6-biphosphate <=> Dihydroxyacetone phosphate + Glyceraldehyde 3-phosphate  (cytosol)
   Genes: (EcDH1_0573 and EcDH1_0568) or (EcDH1_1562 and EcDH1_1561)

10. L-fuculose 1-phosphate aldolase (FCLPA), EC 4.1.2.17
   L-Fuculose 1-phosphate <=> Dihydroxyacetone phosphate + L-Lactaldehyde  (cytosol)
   Genes: EcDH1_0950 or EcDH1_0888

11. Glycerol-3-phosphate dehydrogenase (NADP) (G3PD2), EC 1.1.1.94
   Glycerol 3-phosphate + NADP+ <=> Dihydroxyacetone phosphate + H+ + NADPH  (cytosol)
   Genes: EcDH1_0097

12. Rhamnulose-1-phosphate aldolase (RMPA), EC 4.1.2.19
   L-Rhamnulose 1-phosphate <=> Dihydroxyacetone phosphate + L-Lactaldehyde  (cytosol)
   Genes: EcDH1_4082

13. Lactaldehyde dehydrogenase (LCADi), EC 1.2.1.22
   H2O + L-Lactaldehyde + NAD+ => 2 H+ + L-Lactate + NADH  (cytosol)
   Genes: EcDH1_2230

14. Lacaldehyde reductase (S-propane-1,2-diol forming) (LCARS), EC 1.1.1.77
   H+ + L-Lactaldehyde + NADH <=> (S)-Propane-1,2-diol + NAD+  (cytosol)
   Genes: EcDH1_0889

15. Methylisocitrate lyase (MCITL2), EC 4.1.3.30
   Methylisocitrate <=> Pyruvate + Succinate  (cytosol)
   Genes: EcDH1_3275

16. Propanoyl-CoA: succinate CoA-transferase (PPCSCT), EC 2.8.3.1
   Propanoyl-CoA + Succinate => Propionate (n-C3:0) + Succinyl-CoA  (cytosol)
   Genes: EcDH1_0773

17. Acetate-CoA ligase (ADP-forming) (ACCOAL), EC 6.2.1.13
   ATP + CoA + Propionate (n-C3:0) => ADP + Phosphate + Propanoyl-CoA  (cytosol)
   Genes: EcDH1_3923

18. 2-methylcitrate synthase (MCITS), EC 2.3.3.5
   H2O + Oxaloacetate + Propanoyl-CoA => 2-Methylcitrate + CoA + H+  (cytosol)
   Genes: EcDH1_3273

19. 2-methylcitrate dehydratase (MCITD), EC 4.2.1.79
   2-Methylcitrate => Cis-2-Methylaconitate + H2O  (cytosol)
   Genes: EcDH1_3272

20. 2-methylisocitrate dehydratase (MICITDr), EC 4.2.1.99
   Cis-2-Methylaconitate + H2O <=> Methylisocitrate  (cytosol)
   Genes: EcDH1_3484

21. Phosphate acetyltransferase (PTA2), EC 2.3.1.8, 2.3.1.222
   Phosphate + Propanoyl-CoA => CoA + Propanoyl phosphate  (cytosol)
   Genes: EcDH1_1359

22. Propionate kinase (PPAKr), EC 2.7.2.15
   ADP + Propanoyl phosphate <=> ATP + Propionate (n-C3:0)  (cytosol)
   Genes: EcDH1_0588

23. Methylmalonyl-CoA mutase (MMM)
   Succinyl-CoA => (S)-Methylmalonyl-CoA  (cytosol)
   Genes: EcDH1_0776

24. Methylmalonyl-CoA decarboxylase (MMCD), EC 4.1.1.9, 4.1.1.41
   H+ + (S)-Methylmalonyl-CoA => CO2 + Propanoyl-CoA  (cytosol)
   Genes: EcDH1_0774

25. Methylmalonyl-CoA mutase (MMM2), EC 5.4.99.2
   Succinyl-CoA => (R)-Methylmalonyl-CoA  (cytosol)
   Genes: EcDH1_0776

26. 3-(3-hydroxy-phenyl)propionate hydroxylase (3HPPPNH), EC 1.14.13.127
   3-(3-hydroxy-phenyl)propionate + H+ + NADH + O2 => 3-(2,3-Dihydroxyphenyl)propanoate + H2O + NAD+  (cytosol)
   Genes: EcDH1_3259

27. 2,3-dihydroxypheylpropionate 1,2-dioxygenase (HPPPNDO), EC 1.13.11.16
   3-(2,3-Dihydroxyphenyl)propanoate + O2 => H+ + 2-Hydroxy-6-oxonona-2,4-diene-1,9-dioate  (cytosol)
   Genes: EcDH1_3258

28. 2-hydroxy-6-ketonona-2,4-dienedioic acid hydrolase (HKNDDH), EC 3.7.1.14
   H2O + 2-Hydroxy-6-oxonona-2,4-diene-1,9-dioate => H+ + 2-Oxopent-4-enoate + Succinate  (cytosol)
   Genes: EcDH1_3257

29. Alpha-amylase (AAMYL)
   1,4-alpha-D-glucan => Maltohexaose  (cytosol)
   Genes: EcDH1_1719

30. Amylomaltase (maltohexaose) (AMALT4), EC 2.4.1.25
   Maltose + Maltohexaose => D-Glucose + Maltoheptaose  (cytosol)
   Genes: EcDH1_0297

31. D-glucose O-acetyltransferase (GLCATr), EC 2.3.1.79
   Acetyl-CoA + D-Glucose <=> 6-Acetyl-D-glucose + CoA  (cytosol)
   Genes: EcDH1_3151

32. Xylose isomerase (XYLI2), EC 5.3.1.5
   D-Glucose <=> D-Fructose  (cytosol)
   Genes: EcDH1_0145

33. Hexokinase (D-fructose:ATP) (HEX7), EC 2.7.1.1, 2.7.1.4
   ATP + D-Fructose => ADP + D-Fructose 6-phosphate + H+  (cytosol)
   Genes: EcDH1_3214

34. Allulose 6-phosphate epimerase (ALLULPE), EC 5.1.3.-
   Allulose 6-phosphate <=> D-Fructose 6-phosphate  (cytosol)
   Genes: EcDH1_3906

35. D-fructose 6-phosphate phosphatase (F6PP)
   D-Fructose 6-phosphate + H2O => D-Fructose + Phosphate  (cytosol)
   Genes: EcDH1_2820

36. Mannitol-1-phosphate 5-dehydrogenase (M1PD), EC 1.1.1.17
   D-Mannitol 1-phosphate + NAD+ <=> D-Fructose 6-phosphate + H+ + NADH  (cytosol)
   Genes: EcDH1_0106

37. Mannose-6-phosphate isomerase (MAN6PI), EC 5.3.1.8
   D-Mannose 6-phosphate <=> D-Fructose 6-phosphate  (cytosol)
   Genes: EcDH1_2030

38. Sorbitol-6-phosphate dehydrogenase (SBTPD), EC 1.1.1.140
   NAD+ + D-Sorbitol 6-phosphate <=> D-Fructose 6-phosphate + H+ + NADH  (cytosol)
   Genes: EcDH1_0984

39. Maltodextrin glucosidase (maltoheptaose) (MLTG5), EC 3.2.1.20
   H2O + Maltoheptaose => D-Glucose + Maltohexaose  (cytosol)
   Genes: EcDH1_3206

40. Maltodextrin glucosidase (maltohexaose) (MLTG4), EC 3.2.1.20
   H2O + Maltohexaose => D-Glucose + Maltopentaose  (cytosol)
   Genes: EcDH1_3206

41. Amylomaltase (maltopentaose) (AMALT3), EC 2.4.1.25
   Maltose + Maltopentaose => D-Glucose + Maltohexaose  (cytosol)
   Genes: EcDH1_0297

42. Maltodextrin phosphorylase (maltohexaose) (MLTP2), EC 2.4.1.1
   Maltohexaose + Phosphate <=> D-Glucose 1-phosphate + Maltopentaose  (cytosol)
   Genes: EcDH1_0296

43. Maltodextrin phosphorylase (maltopentaose) (MLTP1), EC 2.4.1.1
   Maltopentaose + Phosphate <=> D-Glucose 1-phosphate + Maltotetraose  (cytosol)
   Genes: EcDH1_0296

44. Maltodextrin phosphorylase (maltoheptaose) (MLTP3), EC 2.4.1.1
   Maltoheptaose + Phosphate <=> D-Glucose 1-phosphate + Maltohexaose  (cytosol)
   Genes: EcDH1_0296

45. Phosphoglucomutase (PGMT), EC 5.4.2.2, 5.4.2.8, 5.4.2.5
   D-Glucose 1-phosphate <=> D-Glucose 6-phosphate  (cytosol)
   Genes: EcDH1_0994 or EcDH1_2949

46. Fructoselysine phosphate deglycase (FRULYSDG)
   Fructoselysine Phosphate + H2O <=> D-Glucose 6-phosphate + L-Lysine  (cytosol)
   Genes: EcDH1_0341

47. Alpha,alpha-trehalose-phosphate synthase (UDP-forming) (TRE6PS), EC 2.4.1.15
   D-Glucose 6-phosphate + UDPglucose => H+ + Alpha,alpha'-Trehalose 6-phosphate + UDP  (cytosol)
   Genes: EcDH1_1746

48. Trehalose-6-phosphate hydrolase (TRE6PH), EC 3.2.1.93, 3.2.1.122
   H2O + Alpha,alpha'-Trehalose 6-phosphate => D-Glucose 6-phosphate + D-Glucose  (cytosol)
   Genes: EcDH1_3755

49. Trehalose-phosphatase (TRE6PP), EC 3.1.3.12
   H2O + Alpha,alpha'-Trehalose 6-phosphate => Phosphate + Trehalose  (cytosol)
   Genes: EcDH1_1745

50. Alpha,alpha-trehalase (TREH), EC 3.2.1.28
   H2O + Trehalose => 2 D-Glucose  (cytosol)
   Genes: EcDH1_0194

51. UDPglucose--hexose-1-phosphate uridylyltransferase (UGLT), EC 2.7.7.12
   Alpha-D-Galactose 1-phosphate + UDPglucose <=> D-Glucose 1-phosphate + UDPgalactose  (cytosol)
   Genes: EcDH1_2884

52. UDPglucose 4-epimerase (UDPG4E), EC 5.1.3.2
   UDPglucose <=> UDPgalactose  (cytosol)
   Genes: EcDH1_2883

53. Amylomaltase (maltotetraose) (AMALT2), EC 2.4.1.25
   Maltose + Maltotetraose => D-Glucose + Maltopentaose  (cytosol)
   Genes: EcDH1_0297

54. Maltodextrin glucosidase (maltopentaose) (MLTG3), EC 3.2.1.20, 3.2.1.74
   H2O + Maltopentaose => D-Glucose + Maltotetraose  (cytosol)
   Genes: EcDH1_3206

55. Maltodextrin glucosidase (maltotetraose) (MLTG2)
   H2O + Maltotetraose => D-Glucose + Maltotriose  (cytosol)
   Genes: EcDH1_3206

56. Amylomaltase (maltotriose) (AMALT1), EC 2.4.1.25
   Maltose + Maltotriose => D-Glucose + Maltotetraose  (cytosol)
   Genes: EcDH1_0297

57. Maltodextrin glucosidase (maltotriose) (MLTG1), EC 3.2.1.20
   H2O + Maltotriose => D-Glucose + Maltose  (cytosol)
   Genes: EcDH1_3206

58. Maltose O-acetyltransferase (MALTATr), EC 2.3.1.79
   Acetyl-CoA + Maltose <=> Acetyl-maltose + CoA  (cytosol)
   Genes: EcDH1_3151

59. Alpha-amylase (periplasm) (AAMYLpp)
   1,4-alpha-D-glucan => Maltohexaose  (periplasm)
   Genes: EcDH1_0139

60. Arbutin 6-phosphate glucohydrolase (AB6PGH), EC 3.2.1.86
   Arbutin 6-phosphate + H2O => D-Glucose 6-phosphate + Hydroquinone  (cytosol)
   Genes: EcDH1_0791

61. Arabinose-5-phosphate isomerase (A5PISO), EC 5.3.1.13
   D-Ribulose 5-phosphate <=> D-Arabinose 5-phosphate  (cytosol)
   Genes: EcDH1_0510 or EcDH1_0981

62. N-acetylmuramate 6-phosphate hydrolase (ACM6PH), EC 4.2.1.126
   N-acetylmuramate 6-phosphate + H2O => N-Acetyl-D-glucosamine 6-phosphate + D-Lactate  (cytosol)
   Genes: EcDH1_1233

63. N-acetylglucosamine-6-phosphate deacetylase (AGDC), EC 3.5.1.25
   N-Acetyl-D-glucosamine 6-phosphate + H2O => Acetate + D-Glucosamine 6-phosphate  (cytosol)
   Genes: EcDH1_2960

64. Glucosamine-6-phosphate deaminase (G6PDA), EC 3.5.99.6
   D-Glucosamine 6-phosphate + H2O => D-Fructose 6-phosphate + Ammonium  (cytosol)
   Genes: EcDH1_2959

65. N-acetylmannosamine 6-phosphate epimerase (AMANAPEr), EC 5.1.3.9
   N-Acetyl-D-mannosamine 6-phosphate <=> N-Acetyl-D-glucosamine 6-phosphate  (cytosol)
   Genes: EcDH1_0483

66. N-Acetylneuraminate lyase (ACNML), EC 4.1.3.3
   N-Acetylneuraminate => N-Acetyl-D-mannosamine + Pyruvate  (cytosol)
   Genes: EcDH1_0481

67. N-acetyl-D-mannosamine kinase (AMANK), EC 2.7.1.60
   N-Acetyl-D-mannosamine + ATP => N-Acetyl-D-mannosamine 6-phosphate + ADP + H+  (cytosol)
   Genes: EcDH1_0484

68. Adenosine hydrolase (ADNUC), EC 3.2.2.8, 3.2.2.7, 3.2.2.1
   Adenosine + H2O => Adenine + D-Ribose  (cytosol)
   Genes: EcDH1_3569

69. Ribokinase (RBK), EC 2.7.1.15
   ATP + D-Ribose => ADP + H+ + Alpha-D-Ribose 5-phosphate  (cytosol)
   Genes: EcDH1_4215

70. Phosphopentomutase (PPM), EC 5.4.2.7, 5.4.2.2
   Alpha-D-Ribose 1-phosphate <=> Alpha-D-Ribose 5-phosphate  (cytosol)
   Genes: EcDH1_0333 or EcDH1_3615

71. Ribose 5-phosphate phosphatase (R5PP)
   H2O + Alpha-D-Ribose 5-phosphate => Phosphate + D-Ribose  (cytosol)
   Genes: EcDH1_2820

72. Aldehyde dehydrogenase (propanal, NADP) (ALDD3y)
   H2O + NADP+ + Propanal => 2 H+ + NADPH + Propionate (n-C3:0)  (cytosol)
   Genes: EcDH1_0120

73. Aldehyde dehydrogenase (butanal, NAD) (ALDD4)
   Butanal + H2O + NAD+ => Butyrate (n-C4:0) + 2 H+ + NADH  (cytosol)

74. Acetyl-CoA:butyrate-CoA transferase (BUTCT), EC 2.8.3.8
   Acetyl-CoA + Butyrate (n-C4:0) => Acetate + Butanoyl-CoA  (cytosol)
   Genes: EcDH1_1437 and EcDH1_1436

75. Alcohol dehydrogenase (glycerol) (ALCD19), EC 1.1.1.72, 1.1.1.21
   D-Glyceraldehyde + H+ + NADH <=> Glycerol + NAD+  (cytosol)
   Genes: EcDH1_3250

76. Glycerol dehydrogenase (GLYCDx), EC 1.1.1.6
   Glycerol + NAD+ => Dihydroxyacetone + H+ + NADH  (cytosol)
   Genes: EcDH1_4040

77. Dihydroxyacetone phosphotransferase (DHAPT), EC 2.7.1.121
   Dihydroxyacetone + Phosphoenolpyruvate => Dihydroxyacetone phosphate + Pyruvate  (cytosol)
   Genes: EcDH1_2448 and EcDH1_2449 and EcDH1_2450 and EcDH1_1246 and EcDH1_1245

78. Glycerol kinase (GLYK), EC 2.7.1.30
   ATP + Glycerol => ADP + Glycerol 3-phosphate + H+  (cytosol)
   Genes: EcDH1_4059

79. Glycerol-3-phosphatase (G3PT), EC 3.1.3.2, 3.1.3.21
   Glycerol 3-phosphate + H2O => Glycerol + Phosphate  (cytosol)
   Genes: EcDH1_2820

80. Allose kinase (ALLK), EC 2.7.1.55
   D-Allose + ATP => ADP + D-Allose 6-phosphate + H+  (cytosol)
   Genes: EcDH1_3907

81. Allose 6-phosphate isomerase (ALLPI), EC 5.3.1.6
   D-Allose 6-phosphate <=> Allulose 6-phosphate  (cytosol)
   Genes: EcDH1_3901

82. Allantoate amidohydrolase (ALLTAMH), EC 3.5.3.9
   Allantoate + 2 H2O + 2 H+ => CO2 + 2 Ammonium + (-)-Ureidoglycolate  (cytosol)
   Genes: EcDH1_3097

83. Ureidoglycolate dehydrogenase (URDGLYCD), EC 1.1.1.154, 1.1.1.350
   NAD+ + (-)-Ureidoglycolate => H+ + NADH + Oxalureate  (cytosol)
   Genes: EcDH1_3096

84. Aldehyde dehydrogenase (phenylacetaldehyde, NAD) (ALDD19xr), EC 1.2.1.5, 1.2.1.39
   H2O + NAD+ + Phenylacetaldehyde <=> 2 H+ + NADH + Phenylacetic acid  (cytosol)
   Genes: EcDH1_2260

85. Phenylacetate-CoA ligase (PACCOAL), EC 6.2.1.30
   ATP + CoA + Phenylacetic acid => AMP + Phenylacetyl-CoA + Diphosphate  (cytosol)
   Genes: EcDH1_2247

86. Ring 1,2-phenylacetyl-CoA epoxidase (NADPH) (PACCOAE)
   H+ + NADPH + O2 + Phenylacetyl-CoA => H2O + NADP+ + Ring 1,2-epoxyphenylacetyl-CoA  (cytosol)
   Genes: paaA and EcDH1_2256 and EcDH1_2255 and EcDH1_2254 and EcDH1_2253

87. Ring 1,2-epoxyphenylacetyl-CoA isomerase (oxepin-CoA forming) (REPHACCOAI)
   Ring 1,2-epoxyphenylacetyl-CoA <=> 2-oxepin-2(3H)-ylideneacetyl-CoA  (cytosol)
   Genes: EcDH1_2251

88. Oxepin-CoA hydrolase/ 3-oxo-5,6-dehydrosuberyl-CoA semialdehyde dehydrogenase (NADP+) (OXCOAHDH)
   2-oxepin-2(3H)-ylideneacetyl-CoA + 2 H2O + NADP+ => 3-oxo-5,6-dehydrosuberyl-CoA + 2 H+ + NADPH  (cytosol)
   Genes: EcDH1_2258

89. 3-oxo-5,6-dehydrosuberyl-CoA thiolase (OXDHCOAT), EC 2.3.1.223
   3-oxo-5,6-dehydrosuberyl-CoA + CoA => 2,3-dehydroadipyl-CoA + Acetyl-CoA  (cytosol)
   Genes: EcDH1_2251 and EcDH1_2248

90. 2,3-dehydroadipyl-CoA hydratase (DHACOAH), EC 4.2.1.17
   2,3-dehydroadipyl-CoA + H2O <=> (3S)-3-Hydroxyadipyl-CoA  (cytosol)
   Genes: EcDH1_2252

91. 3-hydroxyadipyl-CoA dehydrogenase (NAD+) (HADPCOADH3), EC 1.1.1.35, 1.1.1.157
   (3S)-3-Hydroxyadipyl-CoA + NAD+ <=> H+ + NADH + 3-Oxoadipyl-CoA  (cytosol)
   Genes: EcDH1_2250

92. Acetyl-CoA:acetoacetyl-CoA transferase (ACACCT), EC 2.8.3.9, 2.8.3.8
   Acetoacetate + Acetyl-CoA => Acetoacetyl-CoA + Acetate  (cytosol)
   Genes: EcDH1_1437 and EcDH1_1436

93. Acetyl-CoA:hexanoate-CoA transferase (HXCT), EC 2.8.3.8
   Acetyl-CoA + Hexanoate (n-C6:0) => Acetate + Hexanoyl-CoA (n-C6:0CoA)  (cytosol)
   Genes: EcDH1_1437 and EcDH1_1436

94. Altronate hydrolase (ALTRH), EC 4.2.1.7
   D-Altronate => 2-Dehydro-3-deoxy-D-gluconate + H2O  (cytosol)
   Genes: EcDH1_0610

95. 2-dehydro-3-deoxygluconokinase (DDGLK), EC 2.7.1.45, 2.7.1.178
   2-Dehydro-3-deoxy-D-gluconate + ATP => 2-Dehydro-3-deoxy-D-gluconate 6-phosphate + ADP + H+  (cytosol)
   Genes: EcDH1_0187

96. L-ascorbate 6-phosphate lactonase (ASCBPL), EC 3.1.1.-
   L-ascorbate-6-phosphate + H2O => 3-keto-L-gulonate-6-phosphate + H+  (cytosol)
   Genes: EcDH1_3801

97. 3-keto-L-gulonate 6-phosphate decarboxylase (KG6PDC), EC 4.1.1.85
   3-keto-L-gulonate-6-phosphate + H+ => CO2 + L-Xylulose 5-phosphate  (cytosol)
   Genes: EcDH1_3797 or EcDH1_0129

98. L-xylulose 5-phosphate 3-epimerase (X5PL3E), EC 5.-.-.-, 5.1.3.22
   L-Xylulose 5-phosphate => L-Ribulose 5-phosphate  (cytosol)
   Genes: EcDH1_3796

99. L-ribulose-phosphate 4-epimerase (RBP4E), EC 5.1.3.4
   L-Ribulose 5-phosphate <=> D-Xylulose 5-phosphate  (cytosol)
   Genes: EcDH1_3795 or EcDH1_0127 or EcDH1_3538

100. L-arabinose isomerase (ARAI), EC 5.3.1.4, 5.3.1.5
   L-Arabinose <=> L-Ribulose  (cytosol)
   Genes: EcDH1_3537

101. L-ribulokinase (L-ribulose) (RBK_L1), EC 2.7.1.16
   ATP + L-Ribulose => ADP + H+ + L-Ribulose 5-phosphate  (cytosol)
   Genes: EcDH1_3536

102. Cinnamate dioxygenase (CINNDO), EC 1.14.12.19
   Trans-Cinnamate + H+ + NADH + O2 => Cis-3-(3-carboxyethenyl)-3,5-cyclohexadiene-1,2-diol + NAD+  (cytosol)
   Genes: EcDH1_1130 and EcDH1_1129 and EcDH1_1128 and EcDH1_1126

103. 2,3-dihydroxycinnamate dehydrogenase (DHCIND), EC 1.3.1.87
   Cis-3-(3-carboxyethenyl)-3,5-cyclohexadiene-1,2-diol + NAD+ => 2,3-dihydroxicinnamic acid + H+ + NADH  (cytosol)
   Genes: EcDH1_1127

104. Cytidine hydrolase (CYTDH), EC 3.2.2.3, 3.2.2.8
   Cytidine + H2O => Cytosine + D-Ribose  (cytosol)
   Genes: EcDH1_1496 or EcDH1_2975 or EcDH1_3569

105. 2,3-diaminopropionate amonnia lyase (DAPAL), EC 4.3.1.15
   2,3-diaminopropionate + H2O => 2 Ammonium + Pyruvate  (cytosol)
   Genes: EcDH1_0821

106. Diacetylchitobiose-6-phosphate hydrolase (DC6PH)
   Diacetylchitobiose-6-phosphate + H2O => N-Acetyl-D-glucosamine 6-phosphate + N-Acetyl-D-glucosamine  (cytosol)
   Genes: EcDH1_1908

107. Dihydropteridine reductase (DHPTDNR), EC 1.5.1.34
   6,7-Dihydropteridine + 3 H+ + NADPH => NADP+ + 5,6,7,8-tetrahydropteridine  (cytosol)
   Genes: EcDH1_3051 Closed in the default model.

108. Dihydropteridine reductase (NADH) (DHPTDNRN), EC 1.5.1.34
   6,7-Dihydropteridine + 3 H+ + NADH => NAD+ + 5,6,7,8-tetrahydropteridine  (cytosol)
   Genes: EcDH1_3051 Closed in the default model.

109. 2,5-diketo-D-gluconate reductase (DKGLCNR1)
   2,5-diketo-D-gluconate + H+ + NADPH => 2-Dehydro-L-gulonate + NADP+  (cytosol)
   Genes: EcDH1_3401 or EcDH1_0687

110. 2-Dehydro-L-gulonate reductase to gluconate (NADH) (2DGULRGx)
   2-Dehydro-L-gulonate + H+ + NADH => D-Gluconate + NAD+  (cytosol)
   Genes: EcDH1_0159

111. 5-dehydro-D-gluconate reductase (5DGLCNR), EC 1.1.1.69
   5-Dehydro-D-gluconate + H+ + NADPH <=> D-Gluconate + NADP+  (cytosol)
   Genes: EcDH1_3731

112. Gluconokinase (GNK), EC 2.7.1.12
   ATP + D-Gluconate => 6-Phospho-D-gluconate + ADP + H+  (cytosol)
   Genes: EcDH1_3729 or EcDH1_0278

113. 2-Dehydro-L-gulonate reductase to gluconate (NADPH) (2DGULRGy)
   2-Dehydro-L-gulonate + H+ + NADPH => D-Gluconate + NADP+  (cytosol)
   Genes: EcDH1_0159

114. 2-dehydro-L-gulonate reductase (NADH) (2DGULRx)
   2-Dehydro-L-gulonate + H+ + NADH => L-Idonate + NAD+  (cytosol)
   Genes: EcDH1_0159

115. L-idonate 5-dehydrogenase (IDOND), EC 1.1.1.264, 1.1.1.366
   5-Dehydro-D-gluconate + H+ + NADH <=> L-Idonate + NAD+  (cytosol)
   Genes: EcDH1_3730

116. 2-dehydro-L-gulonate reductase (NADPH) (2DGULRy)
   2-Dehydro-L-gulonate + H+ + NADPH => L-Idonate + NADP+  (cytosol)
   Genes: EcDH1_0159

117. 2,5-diketo-D-gluconate reductase (NADH) (DKGLCNR2x)
   2,5-diketo-D-gluconate + H+ + NADH => 5-Dehydro-D-gluconate + NAD+  (cytosol)
   Genes: EcDH1_0159

118. L-indonate 5-dehydrogenase (NADP) (IDOND2), EC 1.1.1.264
   5-Dehydro-D-gluconate + H+ + NADPH => L-Idonate + NADP+  (cytosol)
   Genes: EcDH1_3730

119. 2,5-diketo-D-gluconate reductase (NADPH) (DKGLCNR2y), EC 1.1.1.215
   2,5-diketo-D-gluconate + H+ + NADPH => 5-Dehydro-D-gluconate + NADP+  (cytosol)
   Genes: EcDH1_0159

120. 2,3 dioxo-L-gulonate reductase (DOGULNR), EC 1.1.1.130
   2,3-Dioxo-L-gulonate + H+ + NADH => 3-Dehydro-L-gulonate + NAD+  (cytosol)
   Genes: EcDH1_0135

121. 3-keto-L-gulonate kinase (3KGK), EC 2.7.1.53
   3-Dehydro-L-gulonate + ATP => 3-keto-L-gulonate-6-phosphate + ADP + H+  (cytosol)
   Genes: EcDH1_0130

122. D(-)-tartrate dehydratase (DTARTD), EC 4.2.1.81
   D-tartrate => H2O + Oxaloacetate  (cytosol)
   Genes: EcDH1_2031

123. L-fucose isomerase (FCI), EC 5.3.1.3
   L-Fucose <=> L-fuculose  (cytosol)
   Genes: EcDH1_0886

124. L-fuculokinase (FCLK), EC 2.7.1.51
   ATP + L-fuculose => ADP + L-Fuculose 1-phosphate + H+  (cytosol)
   Genes: EcDH1_0885

125. Fructose-1-phosphate kinase (FRUK), EC 2.7.1.56
   ATP + D-Fructose 1-phosphate => ADP + D-Fructose 1,6-bisphosphate + H+  (cytosol)
   Genes: EcDH1_1490

126. Fructoselysine 3-epimerase (FRULYSE)
   Psicoselysine <=> Fructoselysine  (cytosol)
   Genes: EcDH1_0340

127. Fructoselysine Kinase (FRULYSK)
   ATP + Fructoselysine => ADP + Fructoselysine Phosphate + H+  (cytosol)
   Genes: EcDH1_0339

128. Galactarate dehydratase (GALCTD), EC 4.2.1.42
   D-Galactarate => 5-Dehydro-4-deoxy-D-glucarate + H2O  (cytosol)
   Genes: EcDH1_0577

129. 5-dehydro-4-deoxyglucarate aldolase (GLCRAL), EC 4.1.2.20
   5-Dehydro-4-deoxy-D-glucarate => 2-Hydroxy-3-oxopropanoate + Pyruvate  (cytosol)
   Genes: EcDH1_0579

130. Hydroxypyruvate isomerase (HPYRI), EC 5.3.1.22
   Hydroxypyruvate <=> 2-Hydroxy-3-oxopropanoate  (cytosol)
   Genes: EcDH1_3104

131. Tartronate semialdehyde reductase (TRSARr), EC 1.1.1.60
   2-Hydroxy-3-oxopropanoate + H+ + NADH <=> (R)-Glycerate + NAD+  (cytosol)
   Genes: EcDH1_3103 or EcDH1_0580

132. L-galactonate oxidoreductase (GALCTLO), EC 1.1.1.
   L-Galactonate + NAD+ => H+ + NADH + D-Tagaturonate  (cytosol)
   Genes: EcDH1_3639

133. Glucuronate isomerase (D-galacturonate) (GUI2), EC 5.3.1.12
   D-Galacturonate <=> D-Tagaturonate  (cytosol)
   Genes: EcDH1_0609

134. Tagaturonate reductase (TAGURr), EC 1.1.1.58
   D-Altronate + NAD+ <=> H+ + NADH + D-Tagaturonate  (cytosol)
   Genes: EcDH1_2125

135. Galactonate dehydratase (GALCTND), EC 4.2.1.140, 4.2.1.6
   D-Galactonate => 2-Dehydro-3-deoxy-D-galactonate + H2O  (cytosol)
   Genes: EcDH1_0011

136. 2-dehydro-3-deoxygalactonokinase (DDGALK), EC 2.7.1.58, 2.7.1.178
   2-Dehydro-3-deoxy-D-galactonate + ATP => 2-Dehydro-3-deoxy-D-galactonate 6-phosphate + ADP + H+  (cytosol)
   Genes: EcDH1_0009

137. Aldose-1-epimerase (GALM2pp), EC 5.1.3.3
   Beta D-Galactose => D-Galactose  (periplasm)
   Genes: EcDH1_2886

138. A-galactosidase (melibiose) (GALS3), EC 3.2.1.22
   H2O + Melibiose => D-Galactose + D-Glucose  (cytosol)
   Genes: EcDH1_3873

139. Galactokinase (GALKr), EC 2.7.1.6
   ATP + D-Galactose <=> ADP + Alpha-D-Galactose 1-phosphate + H+  (cytosol)
   Genes: EcDH1_1612 or EcDH1_2885

140. Glucarate dehydratase (GLCRD), EC 4.2.1.40
   D-Glucarate => 5-Dehydro-4-deoxy-D-glucarate + H2O  (cytosol)
   Genes: EcDH1_0900 or EcDH1_0901

141. Galactitol-1-phosphate dehydrogenase (GLTPD), EC 1.1.1.251
   Galactitol 1-phosphate + NAD+ <=> H+ + NADH + D-Tagatose 6-phosphate  (cytosol)
   Genes: EcDH1_1567

142. Phosphofructokinase (PFK_2), EC 2.7.1.11, 2.7.1.144, 2.7.1.56
   ATP + D-Tagatose 6-phosphate => ADP + H+ + D-Tagatose 1,6-biphosphate  (cytosol)
   Genes: EcDH1_4069

143. Glucuronate isomerase (D-glucuronate) (GUI1), EC 5.3.1.12
   D-Glucuronate <=> D-Fructuronate  (cytosol)
   Genes: EcDH1_0609

144. Mannonate oxidoreductase (MANAO), EC 1.1.1.57
   D-Mannonate + NAD+ <=> D-Fructuronate + H+ + NADH  (cytosol)
   Genes: EcDH1_3674

145. Glycerol-2-phosphate phosphatase (G2PP), EC 3.1.3.19
   Glycerol 2-phosphate + H2O => Glycerol + Phosphate  (cytosol)
   Genes: EcDH1_1135

146. Glycerol 2-phosphate phosphatase (periplasmic) (G2PPpp), EC 3.1.3.19
   Glycerol 2-phosphate + H2O => Glycerol + Phosphate  (periplasm)
   Genes: EcDH1_3937

147. Hydroxypyruvate reductase (NADH) (HPYRRx), EC 1.1.1.26, 1.1.1.29, 1.1.1.81
   H+ + Hydroxypyruvate + NADH => (R)-Glycerate + NAD+  (cytosol)
   Genes: EcDH1_2612 or EcDH1_0159

148. Hydroxypyruvate reductase (NADPH) (HPYRRy), EC 1.1.1.79, 1.1.1.81
   H+ + Hydroxypyruvate + NADPH => (R)-Glycerate + NADP+  (cytosol)
   Genes: EcDH1_2612 or EcDH1_0159

149. B-galactosidase (LACZ), EC 3.2.1.23, 3.2.1.108
   H2O + Lactose => D-Galactose + D-Glucose  (cytosol)
   Genes: EcDH1_3262

150. B-galactosidase (LACZpp), EC 3.2.1.23, 3.2.1.108
   H2O + Lactose => D-Galactose + D-Glucose  (periplasm)
   Genes: EcDH1_1525

151. Lyxose isomerase (LYXI), EC 5.3.1.-
   L-Lyxose => L-Xylulose  (cytosol)
   Genes: EcDH1_4081

152. L-xylulokinase (XYLK2), EC 2.7.1.53
   ATP + L-Xylulose => ADP + H+ + L-Xylulose 5-phosphate  (cytosol)
   Genes: EcDH1_3536 or EcDH1_0130

153. Malate decarboxylating oxidoreductase (decarboxylating) (MALDDH), EC 1.1.1.83
   D-Malate + NAD+ => CO2 + NADH + Pyruvate  (cytosol)
   Genes: EcDH1_1843

154. D-mannonate hydrolyase (MNNH), EC 4.2.1.8
   D-Mannonate => 2-Dehydro-3-deoxy-D-gluconate + H2O  (cytosol)
   Genes: EcDH1_3675

155. 2-O-alpha-mannosyl-6-phosphate-D-glycerate hydrolase (MANPGH), EC 3.2.1.170
   H2O + 2(alpha-D-Mannosyl-6-phosphate)-D-glycerate => (R)-Glycerate + D-Mannose 6-phosphate  (cytosol)
   Genes: EcDH1_2904

156. Mannose 6-phosphate phosphatase (MN6PP)
   H2O + D-Mannose 6-phosphate => D-Mannose + Phosphate  (cytosol)
   Genes: EcDH1_2820

157. Hexokinase (D-mannose:ATP) (HEX4), EC 2.7.1.1, 2.7.1.7
   ATP + D-Mannose => ADP + H+ + D-Mannose 6-phosphate  (cytosol)

158. Phosphomannomutase (PMANM), EC 5.4.2.8
   D-Mannose 1-phosphate <=> D-Mannose 6-phosphate  (cytosol)
   Genes: EcDH1_1609

159. 2-Oxobutanoate formate lyase (OBTFL), EC 2.3.1.54
   2-Oxobutanoate + CoA => Formate + Propanoyl-CoA  (cytosol)
   Genes: ((EcDH1_2741 and EcDH1_2740) and EcDH1_1089) or (EcDH1_2741 and EcDH1_2740) or (EcDH1_2741 and EcDH1_0589)

160. Formyl-CoA Transferase (FORCT), EC 2.8.3.16
   Formyl-CoA(4-) + Oxalate <=> Formate + Oxalyl-CoA  (cytosol)
   Genes: EcDH1_1283

161. Oxalyl-CoA decarboxylase (OXCDC), EC 4.1.1.8
   H+ + Oxalyl-CoA => CO2 + Formyl-CoA(4-)  (cytosol)
   Genes: EcDH1_1284

162. Phosphoglycolate phosphatase (PGLYCP), EC 3.1.3.18
   2-Phosphoglycolate + H2O => Glycolate + Phosphate  (cytosol)
   Genes: EcDH1_0328

163. Glycolate oxidase (GLYCTO2)
   Glycolate + Ubiquinone-8 => Glyoxylate + Ubiquinol-8  (cytosol)
   Genes: EcDH1_0717 and EcDH1_0719 and EcDH1_0718

164. Glycolate oxidase (GLYCTO3)
   Glycolate + Menaquinone 8 => Glyoxylate + Menaquinol 8  (cytosol)
   Genes: EcDH1_0717 and EcDH1_0719 and EcDH1_0718

165. Glycolate oxidase (GLYCTO4)
   2-Demethylmenaquinone 8 + Glycolate => 2-Demethylmenaquinol 8 + Glyoxylate  (cytosol)
   Genes: EcDH1_0717 and EcDH1_0719 and EcDH1_0718

166. Phytase (periplasm) (PHYTSpp)
   6 H2O + Myo-Inositol hexakisphosphate => Myo-Inositol + 6 Phosphate  (periplasm)
   Genes: EcDH1_2663

167. Phosphopentomutase 2 (deoxyribose) (PPM2), EC 5.4.2.7
   2-Deoxy-D-ribose 1-phosphate <=> 2-Deoxy-D-ribose 5-phosphate  (cytosol)
   Genes: EcDH1_3615

168. Deoxyribose-phosphate aldolase (DRPA), EC 4.1.2.4
   2-Deoxy-D-ribose 5-phosphate => Acetaldehyde + Glyceraldehyde 3-phosphate  (cytosol)
   Genes: EcDH1_3617

169. Phenylpropanoate Dioxygenase (PPPNDO), EC 1.14.12.19
   H+ + NADH + O2 + Phenylpropanoate => Cis-3-(3-carboxyethyl)-3,5-cyclohexadiene-1,2-diol + NAD+  (cytosol)
   Genes: EcDH1_1130 and EcDH1_1129 and EcDH1_1128 and EcDH1_1126

170. 2,3-dihydroxyphenylpropionate dehydrogenase (DHPPD), EC 1.3.1.87
   Cis-3-(3-carboxyethyl)-3,5-cyclohexadiene-1,2-diol + NAD+ => 3-(2,3-Dihydroxyphenyl)propanoate + H+ + NADH  (cytosol)
   Genes: EcDH1_1127

171. Ribose 1-phosphokinase (R1PK)
   ATP + Alpha-D-Ribose 1-phosphate => ADP + H+ + D-Ribose 1,5-bisphosphate  (cytosol)

172. Ribose-1,5-bisphosphokinase (R15BPK), EC 2.7.4.23
   ATP + D-Ribose 1,5-bisphosphate => ADP + 5-Phospho-alpha-D-ribose 1-diphosphate  (cytosol)
   Genes: EcDH1_3897

173. Ribose 5-phosphate phosphatase (R5PPpp)
   H2O + Alpha-D-Ribose 5-phosphate => Phosphate + D-Ribose  (periplasm)
   Genes: EcDH1_3937

174. L-rhamnose isomerase (RMI), EC 5.3.1.14
   L-Rhamnose <=> L-Rhamnulose  (cytosol)
   Genes: EcDH1_4081

175. Rhamnulokinase (RMK), EC 2.7.1.5
   ATP + L-Rhamnulose => ADP + H+ + L-Rhamnulose 1-phosphate  (cytosol)
   Genes: EcDH1_4080

176. L(+)-tartrate dehydratase (TARTD), EC 4.2.1.32
   L-tartrate => H2O + Oxaloacetate  (cytosol)
   Genes: EcDH1_0639 and ttdB

177. Taurine dioxygenase (TAUDO), EC 1.14.11.17
   2-Oxoglutarate + O2 + Taurine => Aminoacetaldehyde + CO2 + H+ + Sulfite + Succinate  (cytosol)
   Genes: EcDH1_3239

178. Alpha,alpha-trehalase (periplasm) (TREHpp), EC 3.2.1.28
   H2O + Trehalose => 2 D-Glucose  (periplasm)
   Genes: EcDH1_2451

179. UDPgalactose pyrophosphohydrolase (UDPGALPpp), EC 3.6.1.45
   H2O + UDPgalactose => Alpha-D-Galactose 1-phosphate + 2 H+ + UMP  (periplasm)
   Genes: EcDH1_3130

180. D-galactose 1-phosphatase (GAL1PPpp), EC 3.1.3.94
   Alpha-D-Galactose 1-phosphate + H2O => D-Galactose + Phosphate  (periplasm)
   Genes: EcDH1_2640

181. UDPglucose pyrophosphohydrolase (UDPGPpp), EC 3.6.1.8, 3.6.1.45, 3.6.1.9
   H2O + UDPglucose => D-Glucose 1-phosphate + 2 H+ + UMP  (periplasm)
   Genes: EcDH1_3130

182. UDP-N-acetyl-D-galactosamine pyrophosphohydrolase (periplasm) (UACGALPpp), EC 3.6.1.45
   H2O + UDP-N-acetyl-D-galactosamine => N-Acetyl-D-galactosamine 1-phosphate + 2 H+ + UMP  (periplasm)
   Genes: EcDH1_3130

183. N-acetyl-D-galactosamine 1-phosphatase (periplasm) (ACGAL1PPpp), EC 3.1.3.10
   N-Acetyl-D-galactosamine 1-phosphate + H2O => N-Acetyl-D-galactosamine + Phosphate  (periplasm)

184. UDP-N-acetyl-D-glucosamine pyrophosphohydrolase (periplasm) (UACGAMPpp), EC 3.6.1.45
   H2O + UDP-N-acetyl-D-glucosamine => N-Acetyl-D-glucosamine 1-phosphate + 2 H+ + UMP  (periplasm)
   Genes: EcDH1_3130

185. N-acetyl-D-glucosamine 1-phosphatase (periplasm) (ACGAM1PPpp), EC 3.1.3.10
   N-Acetyl-D-glucosamine 1-phosphate + H2O => N-Acetyl-D-glucosamine + Phosphate  (periplasm)

186. UDP-D-glucuronate pyrophosphohydrolase (periplasm) (UGLCURPpp)
   H2O + UDP-D-glucuronate => D-Glucuronate 1-phosphate + 2 H+ + UMP  (periplasm)
   Genes: EcDH1_3130

187. Glucuronate 1-phosphate phosphatase (periplasm) (GUR1PPpp)
   D-Glucuronate 1-phosphate + H2O => D-Glucuronate + Phosphate  (periplasm)

188. Xylose isomerase (XYLI1), EC 5.3.1.5
   D-Xylose <=> D-Xylulose  (cytosol)
   Genes: EcDH1_0145

189. Xylulokinase (XYLK), EC 2.7.1.17
   ATP + D-Xylulose => ADP + H+ + D-Xylulose 5-phosphate  (cytosol)
   Genes: EcDH1_3536 or EcDH1_0146

190. Uridine hydrolase (URIH), EC 3.2.2.3
   H2O + Uridine => D-Ribose + Uracil  (cytosol)
   Genes: EcDH1_1496 or EcDH1_2975 or EcDH1_3569

191. Chitobiose-6-phosphate hydrolase (CHITPH)
   Chitobiose-6-phosphate + H2O => N-Acetyl-D-glucosamine 6-phosphate + N-Acetyl-D-glucosamine  (cytosol)
   Genes: EcDH1_1908 Closed in the default model.

192. D Tagatose 1 phosphate kinase (TAG1PK)
   ATP + D-Tagatose-1-phosphate => ADP + H+ + D-Tagatose 1,6-biphosphate  (cytosol)
   Genes: EcDH1_1919

193. Gamma-glutamyl-gamma aminobutyric acid dehydrogenase (GGGABADr), EC 1.2.1.-
   Gamma-glutamyl-gamma-butyraldehyde + H2O + NADP+ <=> Gamma-glutamyl-gamma aminobutyric acid + 2 H+ + NADPH  (cytosol)
   Genes: EcDH1_2346

194. Gamma-glutamyl-gamma-aminobutyric acid hydrolase (GGGABAH), EC 3.5.1.94
   Gamma-glutamyl-gamma aminobutyric acid + H2O => 4-Aminobutanoate + L-Glutamate  (cytosol)
   Genes: EcDH1_2348

195. Gamma glutamyl putrescine synthase (GGPTRCS), EC 6.3.1.11
   ATP + L-Glutamate + Putrescine => ADP + Gamma-glutamyl-putrescine + H+ + Phosphate  (cytosol)
   Genes: EcDH1_2349

196. Gamma glutamyl putrescine oxidase (GGPTRCO)
   Gamma-glutamyl-putrescine + H2O + O2 => Gamma-glutamyl-gamma-butyraldehyde + Hydrogen peroxide + Ammonium  (cytosol)
   Genes: EcDH1_2345